Endoglin homodimer
Homo sapiens, CORUM

Functions: signaling
Purification: coimmunoprecipitation
Reference: PMID 15806144

Subunits (1):
- ENG (endoglin): Endoglin; 2 copies
